UMP-CMP kinase (gene CMPK1, UniProt Q2KIW9, BMDBP01219)

Organism: Bos taurus
Type: enzyme
EC: 2.7.4.14, 2.7.4.6
General function: Nucleotide transport and metabolism
Specific function: Catalyzes the phosphorylation of pyrimidine nucleoside monophosphates at the expense of ATP. Plays an important role in de novo pyrimidine nucleotide biosynthesis. Has preference for UMP and CMP as phosphate acceptors. Also displays broad nucleoside diphosphate kinase activity.

Associated metabolites:
ADP

Pathways:
Lactose Synthesis (SMP0087229)